Arnt2 (MGI:MGI:107188)
Organism: Mus musculus
Type: Gene Ontology causal activity model

Annotated activities:
- Arnt2 has RNA polymerase II cis-regulatory region sequence-specific DNA binding; input Npas4 [PMID 14701734]
- Arnt2 has RNA polymerase II cis-regulatory region sequence-specific DNA binding; input Dbn1 [PMID 14701734]
- Arnt2 acts causally upstream of or within positive regulation of transcription by RNA polymerase II (input Dbn1) [PMID 14701734]
- Arnt2 acts causally upstream of or within regulation of DNA-templated transcription [PMID 11782478]
- Arnt2 acts causally upstream of or within positive regulation of transcription by RNA polymerase II (input Npas4) [PMID 14701734]
- Arnt2 has protein binding; input Sim1 [PMID 27782878]
- Arnt2 has protein binding; input Npas4 [PMID 27782878]
Other statements:
- Arnt2 (part of transcription regulator complex) [PMID 14701734]